A drug

Properties:
  Formula: C24H30ClN7O4S
  Exact mass: 547.1769
  Mol weight: 548.06

Efficacy:
  Antithrombotic, Factor Xa inhibitor

Targets:
  F10a

Pathways of the targets:
  Complement and coagulation cascades (hsa04610)

Metabolism:
  Transporter: ABCB1

Class:
  Blood modifier agent
  DG01950  Antithrombotic agent
  DG01662  Factor Xa inhibitor
  DG03320  Direct oral anticoagulant (DOAC)
  Transporter substrate
  DG01665  ABCB1 substrate

This drug is Edoxaban (USAN/INN).
KEGG drug D09710

Classification:
  Anatomical Therapeutic Chemical (ATC) classification > B BLOOD AND BLOOD FORMING ORGANS > B01 ANTITHROMBOTIC AGENTS > B01A ANTITHROMBOTIC AGENTS > B01AF Direct factor Xa inhibitors > B01AF03 Edoxaban
  Drug groups > Blood modifier agent > DG01950  Antithrombotic agent > DG01662  Factor Xa inhibitor > DG01398  Edoxaban
  Drug groups > Blood modifier agent > DG01950  Antithrombotic agent > DG03320  Direct oral anticoagulant (DOAC) > DG01398  Edoxaban
  Drug groups > Transporter substrate > DG01665  ABCB1 substrate > DG01398  Edoxaban
  Target-based classification of drugs > Peptidases and inhibitors > Serine peptidases > Chymotrypsin family > F10a
  New drug approvals in Europe [br08329.html] > European public assessment reports (EPAR) authorised medicine
  Drug metabolizing enzymes and transporters [br08309.html] > Drug transporters

Comment:
  ATC code: B01AF03
  Chemical structure group: DG01398
  Product (DG01398): D09546<JP/US>

Cross-references:
  CAS: 480449-70-5
  PubChem: 124490450
  LigandBox: D09710
